Ligand: Cfp
Organism: Mus musculus
Protein name: Properdin

Receptors in cell-cell communication lists:
- Ncr1 (Natural cytotoxicity triggering receptor 1): listed by ConnectomeDB2025, LIANA mouse consensus; PMID 28480349